# Acetyl-alpha-methylfentanyl
KEGG compound C22791
Also called: N-[1-(alpha-Methylphenethyl)-4-piperidyl]acetanilide

[Properties]
- Formula: C22H28N2O
- Exact mass: 336.2202
- Mol weight: 336.47

[Classification]
- Narcotics and psychotropics in Japan [br08308.html] > Narcotics by Cabinet Order Article 1 (163 substances)

[Cross-references]
- CAS: 101860-00-8
- PubChem: 497620146
